Reactions and enzymes of one metabolic pathway
1. vinylacetyl-CoA = (E)-but-2-enoyl-CoA
   enzyme: vinylacetyl-CoA DELTA-isomerase (EC 5.3.3.3)
   note: natural substrates
   ids: KEGG R03031; MetaCyc VINYLACETYL-COA-DELTA-ISOMERASE-RXN; BRENDA BR1
2. butanal + CoA + NADP+ = butanoyl-CoA + NADPH + H+
   enzyme: acetaldehyde dehydrogenase (acetylating) (EC 1.2.1.10) [Escherichia coli K-12 mhpF, adhE, eutE]; butanal dehydrogenase (EC 1.2.1.57); succinate-semialdehyde dehydrogenase (acylating) (EC 1.2.1.76)
   note: NAD+ (see R01172); natural substrates
   ids: KEGG R01173; MetaCyc BUTANAL-DEHYDROGENASE-RXN; SABIO-RK 1410; BRENDA BR1123
3. butanal + CoA + NAD+ = butanoyl-CoA + NADH + H+
   enzyme: acetaldehyde dehydrogenase (acetylating) (EC 1.2.1.10) [Escherichia coli K-12 mhpF, adhE, eutE]; hexadecanal dehydrogenase (acylating) (EC 1.2.1.42); butanal dehydrogenase (EC 1.2.1.57); propanal dehydrogenase (CoA-propanoylating) (EC 1.2.1.87)
   note: NADP+ (ec 1.2.1.57, see R01173); natural substrates
   ids: KEGG R01172; MetaCyc BUTANAL-DEHYDROGENASE-RXN_WOP; SABIO-RK 1409; BRENDA BR1123_WOP
4. butanal + NADPH + H+ = butanol + NADP+
   enzyme:  (EC 1.1.1); alcohol dehydrogenase (EC 1.1.1.1) [Homo sapiens ADH1A, ADH1B, ADH1C, ADH6, ADH7, ADH5; Mus musculus Adh1, Adh7, Adh5; Saccharomyces cerevisiae S288C ADH1, ADH2, ADH3, ADH4, ADH5, SFA1; Escherichia coli K-12 yiaY, adhE, adhP, eutG, frmA; Arabidopsis thaliana ADH1, At1g22430, At1g22440, At1g32780, At1g64710, At4g22110, At5g24760, At5g42250, ADH2]; geraniol dehydrogenase (NADP+) (EC 1.1.1.183); carbonyl reductase (NADPH) (EC 1.1.1.184) [Homo sapiens CBR1, CBR3, DHRS4; Mus musculus Cbr1, Cbr2, Cbr3, Dhrs4]; prostaglandin-F synthase (EC 1.1.1.188) [Homo sapiens AKR1C3]; indole-3-acetaldehyde reductase (NADPH) (EC 1.1.1.191); cinnamyl-alcohol dehydrogenase (EC 1.1.1.195) [Arabidopsis thaliana CAD1, CAD2, CAD3, CAD4, CAD5, CAD6, CAD7, CAD8, CAD9]; alcohol dehydrogenase (NADP+) (EC 1.1.1.2) [Homo sapiens AKR1A1, AKR7A3; Mus musculus Akr1a1; Saccharomyces cerevisiae S288C ADH6, ADH7, YPR1; Escherichia coli K-12 ahr, dkgA, dkgB, gpr, yahK, yeaE, yqhD]; aldose reductase (EC 1.1.1.21) [Homo sapiens AKR1B1; Mus musculus Akr1b7, Akr1b8, Akr1b1; Saccharomyces cerevisiae S288C GRE3]; dihydroflavonol 4-reductase (EC 1.1.1.219) [Arabidopsis thaliana DFRA]; 3-methylbutanal reductase (EC 1.1.1.265) [Saccharomyces cerevisiae S288C GRE2]; alcohol dehydrogenase [NAD(P)+] (EC 1.1.1.71) [Homo sapiens CBR1; Mus musculus Cbr1]; glycerol dehydrogenase (NADP+) (EC 1.1.1.72); aryl-alcohol dehydrogenase (NADP+) (EC 1.1.1.91)
   note: NADH (see R03544); natural substrates
   ids: KEGG R03545; MetaCyc ENZRXN-201-RXN; SABIO-RK 3329; BRENDA BS165070,BS439276_WOP
5. butanal + NADH + H+ = butanol + NAD+
   enzyme:  (EC 1.1.1); alcohol dehydrogenase (EC 1.1.1.1) [Homo sapiens ADH1A, ADH1B, ADH1C, ADH6, ADH7, ADH5; Mus musculus Adh1, Adh7, Adh5; Saccharomyces cerevisiae S288C ADH1, ADH2, ADH3, ADH4, ADH5, SFA1; Escherichia coli K-12 yiaY, adhE, adhP, eutG, frmA; Arabidopsis thaliana ADH1, At1g22430, At1g22440, At1g32780, At1g64710, At4g22110, At5g24760, At5g42250, ADH2]; L-threonine 3-dehydrogenase (EC 1.1.1.103) [Mus musculus Tdh; Escherichia coli K-12 yiaY, tdh; Bacillus subtilis subsp. subtilis str. 168 tdh]; all-trans-retinol dehydrogenase (NAD+) (EC 1.1.1.105) [Homo sapiens ADH1B, ADH4, ADH7, HSD17B13, DHRS9, DHRS7C, HSD17B6, RDH16, SDR16C5; Mus musculus Adh4, Adh7, Hsd17b13, Dhrs9, Dhrs7c, Hsd17b6, Rdh16, Rdh7, Sdr16c5]; long-chain-alcohol dehydrogenase (EC 1.1.1.192); alcohol dehydrogenase (NADP+) (EC 1.1.1.2) [Homo sapiens AKR1A1, AKR7A3; Mus musculus Akr1a1; Saccharomyces cerevisiae S288C ADH6, ADH7, YPR1; Escherichia coli K-12 ahr, dkgA, dkgB, gpr, yahK, yeaE, yqhD]; 1,3-propanediol dehydrogenase (EC 1.1.1.202); aldose reductase (EC 1.1.1.21) [Homo sapiens AKR1B1; Mus musculus Akr1b7, Akr1b8, Akr1b1; Saccharomyces cerevisiae S288C GRE3]; methanol dehydrogenase (EC 1.1.1.244); cyclohexanol dehydrogenase (EC 1.1.1.245); 3-methylbutanal reductase (EC 1.1.1.265) [Saccharomyces cerevisiae S288C GRE2]; S-(hydroxymethyl)mycothiol dehydrogenase (EC 1.1.1.306); glycerol dehydrogenase (EC 1.1.1.6) [Escherichia coli K-12 gldA]; alcohol dehydrogenase [NAD(P)+] (EC 1.1.1.71) [Homo sapiens CBR1; Mus musculus Cbr1]; octanol dehydrogenase (EC 1.1.1.73); (S,S)-butanediol dehydrogenase (EC 1.1.1.76); (R)-specific secondary alcohol dehydrogenase (NADH) (EC 1.1.1.B4)
   note: NADPH (see R03545); natural substrates
   ids: KEGG R03544; MetaCyc RXN-161; SABIO-RK 3328; BRENDA BS165070_WOP
6. (S)-3-Hydroxybutanoyl-CoA = (R)-3-hydroxybutanoyl-CoA
   enzyme: 3-hydroxybutyryl-CoA epimerase (EC 5.1.2.3) [Escherichia coli K-12 fadB, fadJ; Arabidopsis thaliana AIM1, MFP2]
   note: natural substrates
   ids: KEGG R03276; MetaCyc 5.1.2.3-RXN; BRENDA BR180
7. (S)-3-hydroxybutanoyl-CoA + NADP+ = 3-acetoacetyl-CoA + NADPH + H+
   enzyme: 3-hydroxybutyryl-CoA dehydrogenase (EC 1.1.1.157) [Bacillus subtilis subsp. subtilis str. 168 mmgB]; 3-hydroxyacyl-CoA dehydrogenase (EC 1.1.1.35) [Homo sapiens EHHADH, HSD17B10, HADH; Mus musculus Ehhadh, Hsd17b10, Hadh; Escherichia coli K-12 fadB, fadJ; Arabidopsis thaliana AIM1, MFP2; Bacillus subtilis subsp. subtilis str. 168 fadN]
   note: natural substrates
   ids: KEGG R01976; MetaCyc 3-HYDROXYBUTYRYL-COA-DEHYDROGENASE-RXN; SABIO-RK 2019; BRENDA BR29222,BS429714
8. (R,R)-butane-2,3-diol + NAD+ = (R)-acetoin + NADH + H+
   enzyme: alcohol dehydrogenase (EC 1.1.1.1) [Homo sapiens ADH1A, ADH1B, ADH1C, ADH6, ADH7, ADH5; Mus musculus Adh1, Adh7, Adh5; Saccharomyces cerevisiae S288C ADH1, ADH2, ADH3, ADH4, ADH5, SFA1; Escherichia coli K-12 yiaY, adhE, adhP, eutG, frmA; Arabidopsis thaliana ADH1, At1g22430, At1g22440, At1g32780, At1g64710, At4g22110, At5g24760, At5g42250, ADH2]; (R,R)-butanediol dehydrogenase (EC 1.1.1.4) [Homo sapiens SORD; Saccharomyces cerevisiae S288C BDH1; Bacillus subtilis subsp. subtilis str. 168 bdhA]; glycerol dehydrogenase (EC 1.1.1.6) [Escherichia coli K-12 gldA]; alcohol dehydrogenase [NAD(P)+] (EC 1.1.1.71) [Homo sapiens CBR1; Mus musculus Cbr1]; hydroxypyruvate reductase (EC 1.1.1.81) [Homo sapiens GRHPR; Mus musculus Grhpr; Saccharomyces cerevisiae S288C GOR1; Escherichia coli K-12 ghrA, ghrB; Arabidopsis thaliana HPR2, HPR3]; meso-2,3-butandiol dehydrogenase (EC 1.1.1.B20)
   note: natural substrates
   ids: KEGG R02946; MetaCyc RR-BUTANEDIOL-DEHYDROGENASE-RXN; SABIO-RK 15100,2802; BRENDA BR26052,BS165092,BS421731
9. 4-hydroxybutanoate + NAD+ = succinate semialdehyde + NADH + H+
   enzyme: alcohol dehydrogenase (NADP+) (EC 1.1.1.2) [Homo sapiens AKR1A1, AKR7A3; Mus musculus Akr1a1; Saccharomyces cerevisiae S288C ADH6, ADH7, YPR1; Escherichia coli K-12 ahr, dkgA, dkgB, gpr, yahK, yeaE, yqhD]; aldose reductase (EC 1.1.1.21) [Homo sapiens AKR1B1; Mus musculus Akr1b7, Akr1b8, Akr1b1; Saccharomyces cerevisiae S288C GRE3]; 4-hydroxybutyrate dehydrogenase (EC 1.1.1.61) [Escherichia coli K-12 yihU]; glyoxylate reductase (NADP+) (EC 1.1.1.79) [Homo sapiens GRHPR; Mus musculus Grhpr; Saccharomyces cerevisiae S288C GOR1; Escherichia coli K-12 ghrA, ghrB; Arabidopsis thaliana GLYR1, GLYR2, HPR2, HPR3]; succinate semialdehyde reductase (NADPH) (EC 1.1.1.B47)
   note: natural substrates
   ids: KEGG R01644; MetaCyc 4-HYDROXYBUTYRATE-DEHYDROGENASE-RXN; SABIO-RK 1781; BRENDA BR29325
10. 4-hydroxybutanoate + NADP+ = succinate semialdehyde + NADPH + H+
   enzyme:  (EC 1.1.1); glucuronate reductase (EC 1.1.1.19) [Homo sapiens AKR1A1; Mus musculus Akr1a1]; alcohol dehydrogenase (NADP+) (EC 1.1.1.2) [Homo sapiens AKR1A1, AKR7A3; Mus musculus Akr1a1; Saccharomyces cerevisiae S288C ADH6, ADH7, YPR1; Escherichia coli K-12 ahr, dkgA, dkgB, gpr, yahK, yeaE, yqhD]; glyoxylate reductase (EC 1.1.1.26) [Saccharomyces cerevisiae S288C GOR1]; 4-hydroxybutyrate dehydrogenase (EC 1.1.1.61) [Escherichia coli K-12 yihU]; glyoxylate reductase (NADP+) (EC 1.1.1.79) [Homo sapiens GRHPR; Mus musculus Grhpr; Saccharomyces cerevisiae S288C GOR1; Escherichia coli K-12 ghrA, ghrB; Arabidopsis thaliana GLYR1, GLYR2, HPR2, HPR3]; succinate semialdehyde reductase (NADPH) (EC 1.1.1.B47);  (EC 1.1.1.co)
   note: natural substrates
   ids: KEGG R09281; MetaCyc RXN-11002; SABIO-RK 10705; BRENDA BR51069
11. propan-2-ol + NADP+ = acetone + NADPH + H+
   enzyme: alcohol dehydrogenase (EC 1.1.1.1) [Homo sapiens ADH1A, ADH1B, ADH1C, ADH6, ADH7, ADH5; Mus musculus Adh1, Adh7, Adh5; Saccharomyces cerevisiae S288C ADH1, ADH2, ADH3, ADH4, ADH5, SFA1; Escherichia coli K-12 yiaY, adhE, adhP, eutG, frmA; Arabidopsis thaliana ADH1, At1g22430, At1g22440, At1g32780, At1g64710, At4g22110, At5g24760, At5g42250, ADH2]; glycerol 2-dehydrogenase (NADP+) (EC 1.1.1.156) [Saccharomyces cerevisiae S288C GCY1]; carbonyl reductase (NADPH) (EC 1.1.1.184) [Homo sapiens CBR1, CBR3, DHRS4; Mus musculus Cbr1, Cbr2, Cbr3, Dhrs4]; alcohol dehydrogenase (NADP+) (EC 1.1.1.2) [Homo sapiens AKR1A1, AKR7A3; Mus musculus Akr1a1; Saccharomyces cerevisiae S288C ADH6, ADH7, YPR1; Escherichia coli K-12 ahr, dkgA, dkgB, gpr, yahK, yeaE, yqhD]; (R,R)-butanediol dehydrogenase (EC 1.1.1.4) [Homo sapiens SORD; Saccharomyces cerevisiae S288C BDH1; Bacillus subtilis subsp. subtilis str. 168 bdhA]; alcohol dehydrogenase [NAD(P)+] (EC 1.1.1.71) [Homo sapiens CBR1; Mus musculus Cbr1]; isopropanol dehydrogenase (NADP+) (EC 1.1.1.80); (R)-specific secondary alcohol dehydrogenase (NADH) (EC 1.1.1.B4)
   note: natural substrates
   ids: KEGG R01550; MetaCyc ISOPROPANOL-DEHYDROGENASE-NADP+-RXN; SABIO-RK 1709; BRENDA BR29340
12. (R)-malate + NAD+ = pyruvate + CO2 + NADH + H+
   enzyme: D-malate dehydrogenase (decarboxylating) (EC 1.1.1.83) [Escherichia coli K-12 dmlA; Bacillus subtilis subsp. subtilis str. 168 ycsA]; dimethylmalate dehydrogenase (EC 1.1.1.84); 3-isopropylmalate dehydrogenase (EC 1.1.1.85) [Saccharomyces cerevisiae S288C LEU2; Escherichia coli K-12 leuB; Arabidopsis thaliana IMDH1, IMDH2, IMDH3; Bacillus subtilis subsp. subtilis str. 168 leuB]; tartrate dehydrogenase (EC 1.1.1.93) [Bacillus subtilis subsp. subtilis str. 168 ycsA]; tartrate decarboxylase (EC 4.1.1.73) [Bacillus subtilis subsp. subtilis str. 168 ycsA]; meso-tartrate dehydrogenase (EC 1.3.1.7)
   note: natural substrates
   ids: KEGG R00215; MetaCyc 1.1.1.83-RXN; SABIO-RK 744; BRENDA BR29343
13. (R)-malate = maleate + H2O
   enzyme: maleate hydratase (EC 4.2.1.31); homoaconitate hydratase (EC 4.2.1.36) [Saccharomyces cerevisiae S288C LYS4]
   note: natural substrates
   ids: KEGG R02419; MetaCyc MALEATE-HYDRATASE-RXN; SABIO-RK 2357; BRENDA BR411
14. pyruvate + CoA + oxidized ferredoxin = acetyl-CoA + CO2 + reduced ferredoxin + 2 H+
   enzyme: pyruvate synthase (EC 1.2.7.1); 2-oxoacid oxidoreductase (ferredoxin) (EC 1.2.7.11); 3-methyl-2-oxobutanoate dehydrogenase (ferredoxin) (EC 1.2.7.7)
   note: natural substrates, generic, protein
   ids: KEGG R01196; MetaCyc PYRUFLAVREDUCT-RXN; BRENDA BR29433
15. (2S)-2-hydroxy-2-methyl-3-oxobutanoate = (3R)-3-hydroxybutan-2-one + CO2
   enzyme: acetolactate decarboxylase (EC 4.1.1.5) [Bacillus subtilis subsp. subtilis str. 168 alsD]
   note: natural substrates
   ids: KEGG R02948; MetaCyc ACETOLACTATE-DECARBOXYLASE-RXN; BRENDA BR309,BS1472
16. (2S,3S)-butane-2,3-diol + NAD+ = (S)-acetoin + NADH + H+
   enzyme:  (EC 1.1.1); diacetyl reductase [(S)-acetoin forming] (EC 1.1.1.304); (R,R)-butanediol dehydrogenase (EC 1.1.1.4) [Homo sapiens SORD; Saccharomyces cerevisiae S288C BDH1; Bacillus subtilis subsp. subtilis str. 168 bdhA]; glycerol dehydrogenase (EC 1.1.1.6) [Escherichia coli K-12 gldA]; (S,S)-butanediol dehydrogenase (EC 1.1.1.76); meso-2,3-butandiol dehydrogenase (EC 1.1.1.B20)
   note: natural substrates
   ids: KEGG R03707; MetaCyc RXN-11034,SS-BUTANEDIOL-DEHYDROGENASE-RXN; SABIO-RK 15123; BRENDA BR36721,BS403045
17. (3R)-3-hydroxybutanoyl-CoA = crotonoyl-CoA + H2O
   enzyme: enoyl-CoA hydratase 2 (EC 4.2.1.119) [Homo sapiens HSD17B4; Mus musculus Hsd17b4; Saccharomyces cerevisiae S288C FOX2; Arabidopsis thaliana ECH2]; crotonobetainyl-CoA hydratase (EC 4.2.1.149) [Escherichia coli K-12 caiD]; short-chain-enoyl-CoA hydratase (EC 4.2.1.150); enoyl-CoA hydratase (EC 4.2.1.17) [Homo sapiens HADHA, ECHS1, EHHADH; Mus musculus Hadha, Echs1, Ehhadh; Escherichia coli K-12 fadB, fadJ, paaF; Arabidopsis thaliana AIM1, ECHIA, At4g16800, MFP2; Bacillus subtilis subsp. subtilis str. 168 fadB]; 3-hydroxybutyryl-CoA dehydratase (EC 4.2.1.55); 3-hydroxyacyl-[acyl-carrier-protein] dehydratase (EC 4.2.1.59) [Homo sapiens FASN, HTD2; Mus musculus Fasn; Saccharomyces cerevisiae S288C FAS1; Escherichia coli K-12 fabA, fabZ; Arabidopsis thaliana MTHD; Bacillus subtilis subsp. subtilis str. 168 fabZ]
   note: natural substrates
   ids: KEGG R03027,R05595; MetaCyc 3-HYDROXBUTYRYL-COA-DEHYDRATASE-RXN; SABIO-RK 2877,5195; BRENDA BR433,BS18665
18. acetyl-CoA + formate = CoA + pyruvate
   enzyme: formate C-acetyltransferase (EC 2.3.1.54) [Escherichia coli K-12 pflB, tdcE]
   note: natural substrates
   ids: KEGG R00212; MetaCyc PYRUVFORMLY-RXN; SABIO-RK 146; BRENDA BR44056
19. a short-chain (3S)-3-hydroxyacyl-CoA = a short-chain trans-2-enoyl-CoA + H2O
   enzyme: 3-hydroxypropionyl-CoA dehydratase (EC 4.2.1.116); short-chain-enoyl-CoA hydratase (EC 4.2.1.150); enoyl-CoA hydratase (EC 4.2.1.17) [Homo sapiens HADHA, ECHS1, EHHADH; Mus musculus Hadha, Echs1, Ehhadh; Escherichia coli K-12 fadB, fadJ, paaF; Arabidopsis thaliana AIM1, ECHIA, At4g16800, MFP2; Bacillus subtilis subsp. subtilis str. 168 fadB]; medium-chain acyl-CoA dehydrogenase (EC 1.3.8.7) [Homo sapiens ACAD9, ACADL, ACADM; Mus musculus Acad9, Acadl, Acadm; Escherichia coli K-12 fadE]
   note: natural substrates
   ids: KEGG R03026; MetaCyc RXN-11667,RXN-15014; SABIO-RK 2876; BRENDA BR51003
20. (R)-2-hydroxyglutaryl-CoA = (E)-glutaconyl-CoA + H2O
   enzyme:  (EC 4.2.1); (R)-2-hydroxyglutaryl-CoA dehydratase (EC 4.2.1.167)
   note: natural substrates
   ids: KEGG R03937; MetaCyc RXN-1083; BRENDA BR51549
21. ATP + butyrate + CoA = AMP + diphosphate + butyryl-CoA
   enzyme: acetate-CoA ligase (EC 6.2.1.1) [Homo sapiens ACSS1, ACSS2, ACSS3, DIP2A; Mus musculus Acss1, Acss2, Acss3, Dip2a; Saccharomyces cerevisiae S288C ACS1, ACS2; Escherichia coli K-12 acs; Arabidopsis thaliana ACS, AAE7; Bacillus subtilis subsp. subtilis str. 168 acsA]; propionate-CoA ligase (EC 6.2.1.17) [Homo sapiens ACSS1, ACSS2, ACSM3, ACSS3; Mus musculus Acss1, Acss2, Acsm3, Acss3; Escherichia coli K-12 prpE]; medium-chain acyl-CoA ligase (EC 6.2.1.2) [Homo sapiens ACSM2A, ACSM2B, ACSF2, ACSL3, ACSL6, ACSM1, ACSM3, ACSM4, ACSM5, ACSM6; Mus musculus Acsf2, Acsl3, Acsl6, Acsm1, Acsm2, Acsm3, Acsm4, Acsm5; Arabidopsis thaliana AAE11, AAE7]; long-chain-fatty-acid-CoA ligase (EC 6.2.1.3) [Homo sapiens ACSBG1, ACSBG2, ACSL1, ACSL3, ACSL4, ACSL5, ACSL6, SLC27A1, SLC27A2, SLC27A3, SLC27A4, SLC27A5; Mus musculus Acsbg1, Acsbg2, Acsl1, Acsl3, Acsl4, Acsl5, Acsl6, Slc27a1, Slc27a2, Slc27a3, Slc27a4, Slc27a5; Saccharomyces cerevisiae S288C FAA1, FAA2, FAA3, FAA4; Escherichia coli K-12 fadD; Arabidopsis thaliana LACS1, LACS2, LACS3, LACS4, LACS5, LACS6, LACS7, LACS8, LACS9; Bacillus subtilis subsp. subtilis str. 168 lcfA, lcfB]; phenylacetate-CoA ligase (EC 6.2.1.30) [Escherichia coli K-12 paaK]; 3-hydroxypropionyl-CoA synthase (EC 6.2.1.36); 3-(methylthio)propionyl-CoA ligase (EC 6.2.1.44)
   note: natural substrates
   ids: KEGG R01176; MetaCyc RXN-19193; SABIO-RK 1413; BRENDA BS143
22. (S)-3-hydroxybutyryl-CoA + NAD+ = acetoacetyl-CoA + NADH
   enzyme: 3-hydroxybutyryl-CoA dehydrogenase (EC 1.1.1.157) [Bacillus subtilis subsp. subtilis str. 168 mmgB]; 3-hydroxy-2-methylbutyryl-CoA dehydrogenase (EC 1.1.1.178) [Homo sapiens HSD17B10; Mus musculus Hsd17b10]; 3-hydroxyacyl-CoA dehydrogenase (EC 1.1.1.35) [Homo sapiens EHHADH, HSD17B10, HADH; Mus musculus Ehhadh, Hsd17b10, Hadh; Escherichia coli K-12 fadB, fadJ; Arabidopsis thaliana AIM1, MFP2; Bacillus subtilis subsp. subtilis str. 168 fadN]; acetoacetyl-CoA reductase (EC 1.1.1.36)
   note: natural substrates
   ids: KEGG R01975; MetaCyc RXN-11662; SABIO-RK 2018; BRENDA BS188053
23. 4-hydroxybutyrate + acetyl-CoA = acetate + 4-hydroxybutanoyl-CoA
   enzyme:  (EC 2.8.3); propionate CoA-transferase (EC 2.8.3.1);  (EC 2.8.3.M6)
   note: natural substrates
   ids: KEGG R05336; MetaCyc RXN-8889; BRENDA BS425667
24. succinate + a quinone = fumarate + a quinol
   enzyme: succinate dehydrogenase (EC 1.3.5.1) [Homo sapiens SDHA, SDHB; Mus musculus Sdha, Sdhb; Saccharomyces cerevisiae S288C SDH1, SDH2, YJL045W; Escherichia coli K-12 frdA, frdB, sdhA, sdhB; Arabidopsis thaliana SDH1-1, SDH1-2, SDH2-1, SDH2-2, SDH2-3; Bacillus subtilis subsp. subtilis str. 168 sdhA, sdhB]
   note: electron transport complex II; natural substrates, multi-step reaction
   ids: KEGG R02164; BRENDA BR49374
25. 2-Hydroxyglutarate + FAD <=> 2-Oxoglutarate + FADH2
   enzyme: no enzyme assigned; L-2-hydroxyglutarate dehydrogenase (EC 1.1.99.2) [Homo sapiens L2HGDH; Mus musculus L2hgdh; Arabidopsis thaliana L2HGDH]
   note: natural substrates
   ids: KEGG R03534; MetaCyc RXN-14103
26. Acetyl-CoA + 2-Hydroxyglutarate <=> Acetate + 2-Hydroxyglutaryl-CoA
   enzyme: glutaconate CoA-transferase (EC 2.8.3.12)
   note: natural substrates
   ids: KEGG R04000
27. n (R)-3-Hydroxybutanoyl-CoA <=> Poly-beta-hydroxybutyrate + n CoA
   enzyme: poly[(R)-3-hydroxyalkanoate] polymerase (EC 2.3.1.304)
   note: natural substrates
   ids: KEGG R04254
28. 3-Butyn-1-al + NAD+ + H2O <=> 3-Butynoate + NADH + H+
   enzyme: no enzyme assigned
   note: natural substrates
   ids: KEGG R05119
29. 3-Butyn-1-al + PQQ + H2O <=> 3-Butynoate + PQQH2
   enzyme: no enzyme assigned
   note: natural substrates
   ids: KEGG R05120
30. 3-Butyn-1-al + PQQH2 <=> 3-Butyn-1-ol + PQQ
   enzyme: no enzyme assigned
   note: natural substrates
   ids: KEGG R05121
31. butanoyl-CoA + phosphate = CoA + butanoyl phosphate
   enzyme: phosphate butyryltransferase (EC 2.3.1.19) [Bacillus subtilis subsp. subtilis str. 168 yqiS]; phosphate propanoyltransferase (EC 2.3.1.222); phosphate acetyltransferase (EC 2.3.1.8) [Escherichia coli K-12 eutD, pta; Bacillus subtilis subsp. subtilis str. 168 pta]
   note: natural substrates
   ids: KEGG R01174; MetaCyc PHOSPHATE-BUTYRYLTRANSFERASE-RXN; SABIO-RK 1411; BRENDA BR44017
32. butanoyl-CoA + FAD = but-2-enoyl-CoA + FADH2
   enzyme: acyl-CoA oxidase (EC 1.3.3.6) [Homo sapiens ACOX1, ACOX2, ACOX3; Mus musculus Acox1, Acox2, Acox3; Saccharomyces cerevisiae S288C POX1; Arabidopsis thaliana ACX1.2, ACX3.2, ACX1, ACX2, ACX3, ACX4, At3g06690]; short-chain acyl-CoA dehydrogenase (EC 1.3.8.1) [Homo sapiens ACADS, ACADSB, IVD; Mus musculus Acads, Acadsb, Ivd]; isovaleryl-CoA dehydrogenase (EC 1.3.8.4) [Homo sapiens IVD; Mus musculus Ivd; Arabidopsis thaliana IVD]; medium-chain acyl-CoA dehydrogenase (EC 1.3.8.7) [Homo sapiens ACAD9, ACADL, ACADM; Mus musculus Acad9, Acadl, Acadm; Escherichia coli K-12 fadE];  (EC 1.3.99)
   note: natural substrates
   ids: KEGG R01175; SABIO-RK 1412; BRENDA BS414397
33. (R)-acetoin + NAD+ = diacetyl + NADH + H+
   enzyme: aldehyde dehydrogenase (NAD+) (EC 1.2.1.3) [Homo sapiens ALDH1A1, ALDH1B1, ALDH3A2, ALDH3B2, ALDH7A1, ALDH9A1, ALDH2; Mus musculus Aldh1a1, Aldh1a7, Aldh1b1, Aldh3a2, Aldh3b2, Aldh3b3, Aldh7a1, Aldh9a1, Aldh2; Saccharomyces cerevisiae S288C ALD2, ALD3, HFD1; Arabidopsis thaliana ALDH22A1, ALDH2B4, ALDH2B7, ALDH2C4, ALDH3F1, ALDH3H1, ALDH3I1, ALDH7B4; Bacillus subtilis subsp. subtilis str. 168 ywdH, aldX, dhaS, aldY]; no enzyme assigned;  (EC 1.1.1); alcohol dehydrogenase (EC 1.1.1.1) [Homo sapiens ADH1A, ADH1B, ADH1C, ADH6, ADH7, ADH5; Mus musculus Adh1, Adh7, Adh5; Saccharomyces cerevisiae S288C ADH1, ADH2, ADH3, ADH4, ADH5, SFA1; Escherichia coli K-12 yiaY, adhE, adhP, eutG, frmA; Arabidopsis thaliana ADH1, At1g22430, At1g22440, At1g32780, At1g64710, At4g22110, At5g24760, At5g42250, ADH2]; L-xylulose reductase (EC 1.1.1.10) [Homo sapiens DCXR; Mus musculus Dcxr]; L-threonine 3-dehydrogenase (EC 1.1.1.103) [Mus musculus Tdh; Escherichia coli K-12 yiaY, tdh; Bacillus subtilis subsp. subtilis str. 168 tdh]; sepiapterin reductase (L-erythro-7,8-dihydrobiopterin forming) (EC 1.1.1.153) [Homo sapiens SPR; Mus musculus Spr]; L-glycol dehydrogenase (EC 1.1.1.185); (S)-carnitine 3-dehydrogenase (EC 1.1.1.254); diacetyl reductase [(R)-acetoin forming] (EC 1.1.1.303) [Saccharomyces cerevisiae S288C BDH2]; diacetyl reductase [(S)-acetoin forming] (EC 1.1.1.304); (R,R)-butanediol dehydrogenase (EC 1.1.1.4) [Homo sapiens SORD; Saccharomyces cerevisiae S288C BDH1; Bacillus subtilis subsp. subtilis str. 168 bdhA]; alcohol dehydrogenase [NAD(P)+] (EC 1.1.1.71) [Homo sapiens CBR1; Mus musculus Cbr1]; (S,S)-butanediol dehydrogenase (EC 1.1.1.76); hydroxypyruvate reductase (EC 1.1.1.81) [Homo sapiens GRHPR; Mus musculus Grhpr; Saccharomyces cerevisiae S288C GOR1; Escherichia coli K-12 ghrA, ghrB; Arabidopsis thaliana HPR2, HPR3]; meso-2,3-butandiol dehydrogenase (EC 1.1.1.B20)
   note: This activity is usually associated with butanediol dehydrogenase activity (EC 1.1.1.4 or EC 1.1.1.76). While the butanediol dehydrogenase activity is reversible, diacetyl reductase activity is irreversible. The product can be either (R)-acetoin |CITS: [10938079]| or (S)-acetoin |CITS: [Ui97][2040298]|, depending on the enzyme. The enzyme from pigeon liver can also accept NADP+ as acceptor |CITS: [4152609]|.; natural substrates
   ids: KEGG R02343,R02855; MetaCyc ACETOINDEHYDROG-RXN,RXN-11036; SABIO-RK 2293; BRENDA BR49222,BS186985
34. succinate semialdehyde + NADP+ + H2O = succinate + NADPH + H+
   enzyme: succinate-semialdehyde dehydrogenase [NAD(P)+] (EC 1.2.1.16) [Saccharomyces cerevisiae S288C UGA2; Escherichia coli K-12 sad]; succinate-semialdehyde dehydrogenase (NAD+) (EC 1.2.1.24) [Homo sapiens ALDH2, ALDH5A1; Mus musculus Aldh2, Aldh5a1; Escherichia coli K-12 puuC; Arabidopsis thaliana ALDH5F1]; 2,5-dioxovalerate dehydrogenase (EC 1.2.1.26) [Bacillus subtilis subsp. subtilis str. 168 gucD]; succinate-semialdehyde dehydrogenase (NADP+) (EC 1.2.1.79) [Escherichia coli K-12 gabD; Bacillus subtilis subsp. subtilis str. 168 gabD]; aldose reductase (EC 1.1.1.21) [Homo sapiens AKR1B1; Mus musculus Akr1b7, Akr1b8, Akr1b1; Saccharomyces cerevisiae S288C GRE3]
   note: NADH (see R00713); natural substrates
   ids: KEGG R00714; MetaCyc RXN0-5293,SUCCSEMIALDDEHYDROG-RXN; SABIO-RK 1086; BRENDA BR29388
35. succinate semialdehyde + NAD+ + H2O = succinate + NADH + H+
   enzyme: succinate-semialdehyde dehydrogenase [NAD(P)+] (EC 1.2.1.16) [Saccharomyces cerevisiae S288C UGA2; Escherichia coli K-12 sad]; aminobutyraldehyde dehydrogenase (EC 1.2.1.19) [Homo sapiens ALDH1A1, ALDH9A1, ALDH2; Mus musculus Aldh1a1, Aldh9a1, Aldh2; Escherichia coli K-12 patD, puuC; Arabidopsis thaliana ALDH10A8, ALDH10A9]; glycolaldehyde dehydrogenase (EC 1.2.1.21) [Escherichia coli K-12 aldA]; succinate-semialdehyde dehydrogenase (NAD+) (EC 1.2.1.24) [Homo sapiens ALDH2, ALDH5A1; Mus musculus Aldh2, Aldh5a1; Escherichia coli K-12 puuC; Arabidopsis thaliana ALDH5F1]; 2,5-dioxovalerate dehydrogenase (EC 1.2.1.26) [Bacillus subtilis subsp. subtilis str. 168 gucD]; aldehyde dehydrogenase (NAD+) (EC 1.2.1.3) [Homo sapiens ALDH1A1, ALDH1B1, ALDH3A2, ALDH3B2, ALDH7A1, ALDH9A1, ALDH2; Mus musculus Aldh1a1, Aldh1a7, Aldh1b1, Aldh3a2, Aldh3b2, Aldh3b3, Aldh7a1, Aldh9a1, Aldh2; Saccharomyces cerevisiae S288C ALD2, ALD3, HFD1; Arabidopsis thaliana ALDH22A1, ALDH2B4, ALDH2B7, ALDH2C4, ALDH3F1, ALDH3H1, ALDH3I1, ALDH7B4; Bacillus subtilis subsp. subtilis str. 168 ywdH, aldX, dhaS, aldY]; succinate-semialdehyde dehydrogenase (NADP+) (EC 1.2.1.79) [Escherichia coli K-12 gabD; Bacillus subtilis subsp. subtilis str. 168 gabD]; L-glutamate gamma-semialdehyde dehydrogenase (EC 1.2.1.88) [Homo sapiens ALDH4A1; Mus musculus Aldh4a1; Saccharomyces cerevisiae S288C PUT2; Escherichia coli K-12 putA; Arabidopsis thaliana ALDH12A1; Bacillus subtilis subsp. subtilis str. 168 putC, rocA]
   note: NADP+ (ec 1.2.1.16, see R00714); natural substrates
   ids: KEGG R00713; MetaCyc RXN0-5293_WOP,SUCCINATE-SEMIALDEHYDE-DEHYDROGENASE-RXN; SABIO-RK 1085; BRENDA BR29388_WOP
36. succinate semialdehyde + CoA + NADP+ = succinyl-CoA + NADPH + H+
   enzyme: malonyl-CoA reductase (malonate semialdehyde-forming) (EC 1.2.1.75); succinate-semialdehyde dehydrogenase (acylating) (EC 1.2.1.76)
   note: natural substrates
   ids: KEGG R09280; MetaCyc RXN-8891; BRENDA BR49114
37. 2 pyruvate = 2-acetolactate + CO2
   enzyme: pyruvate decarboxylase (EC 4.1.1.1) [Arabidopsis thaliana PDC1, PDC2, PDC3, PDC4]; acetolactate synthase (EC 2.2.1.6) [Saccharomyces cerevisiae S288C ILV2; Escherichia coli K-12 ilvB, ilvG, ilvH, ilvI, ilvM, ilvN; Arabidopsis thaliana ALS; Bacillus subtilis subsp. subtilis str. 168 ilvB, ilvH, alsS]
   note: TPP-dependent enzymatic reaction (R00014+R03050); TPP-dependent enzymatic reaction (R00014+R04672); natural substrates
   ids: KEGG R00006,R00226; MetaCyc ACETOLACTSYN-RXN; SABIO-RK 6473,749; BRENDA BR37100,BS386675
38. Maleate = fumarate
   enzyme: maleate isomerase (EC 5.2.1.1)
   note: natural substrates
   ids: KEGG R01087; MetaCyc MALEATE-ISOMERASE-RXN; SABIO-RK 1349; BRENDA BR208
39. 2 acetyl-CoA = CoA + acetoacetyl-CoA
   enzyme: acetyl-CoA C-myristoyltransferase (EC 2.3.1.155) [Homo sapiens SCP2, ACAA1; Mus musculus Scp2, Acaa1a, Acaa1b]; acetyl-CoA C-acyltransferase (EC 2.3.1.16) [Homo sapiens HADHB, SCP2, ACAA1, ACAA2; Mus musculus Hadhb, Scp2, Acaa1a, Acaa1b, Acaa2; Saccharomyces cerevisiae S288C POT1; Escherichia coli K-12 fadA, fadI; Arabidopsis thaliana KAT1, PED1, KAT5; Bacillus subtilis subsp. subtilis str. 168 fadA]; [acyl-carrier-protein] S-acetyltransferase (EC 2.3.1.38) [Homo sapiens FASN; Mus musculus Fasn; Saccharomyces cerevisiae S288C FAS1]; acetyl-CoA C-acetyltransferase (EC 2.3.1.9) [Homo sapiens ACAT2, ACAA1, ACAT1, ACAA2; Mus musculus Acat2, Acaa1a, Acaa1b, Acat1, Acaa2; Saccharomyces cerevisiae S288C ERG10; Escherichia coli K-12 atoB, yqeF; Arabidopsis thaliana ACCT1, ACCT2; Bacillus subtilis subsp. subtilis str. 168 mmgA]; hydroxymethylglutaryl-CoA reductase (NADPH) (EC 1.1.1.34) [Homo sapiens HMGCR; Mus musculus Hmgcr; Saccharomyces cerevisiae S288C HMG1, HMG2; Arabidopsis thaliana HMG1, HMG2]
   note: natural substrates
   ids: KEGG R00238; MetaCyc ACETYL-COA-ACETYLTRANSFER-RXN; SABIO-RK 531; BRENDA BR44092
40. acetyl-CoA + H2O + acetoacetyl-CoA = (S)-3-hydroxy-3-methylglutaryl-CoA + CoA
   enzyme: hydroxymethylglutaryl-CoA synthase (EC 2.3.3.10) [Homo sapiens HMGCS1, HMGCS2; Mus musculus Hmgcs1, Hmgcs2; Saccharomyces cerevisiae S288C ERG13; Arabidopsis thaliana HMGS]
   note: possibly two-step reaction (acetoacetyl-CoA-lyase, thioester-hydrolysing); natural substrates
   ids: KEGG R01978; MetaCyc HYDROXYMETHYLGLUTARYL-COA-SYNTHASE-RXN; SABIO-RK 2021; BRENDA BR44119
41. (S)-Acetoin = (R)-acetoin
   enzyme: acetoin racemase (EC 5.1.2.4)
   note: natural substrates
   ids: KEGG R02949; MetaCyc ACETOIN-RACEMASE-RXN; BRENDA BR181
42. (S)-acetoin + NAD+ = diacetyl + NADH + H+
   enzyme: diacetyl reductase [(S)-acetoin forming] (EC 1.1.1.304); (R,R)-butanediol dehydrogenase (EC 1.1.1.4) [Homo sapiens SORD; Saccharomyces cerevisiae S288C BDH1; Bacillus subtilis subsp. subtilis str. 168 bdhA]; (S,S)-butanediol dehydrogenase (EC 1.1.1.76); meso-2,3-butandiol dehydrogenase (EC 1.1.1.B20)
   note: natural substrates
   ids: KEGG R09078; MetaCyc RXN-11032; BRENDA BR49223
43. (E)-glutaconyl-CoA = crotonyl-CoA + CO2
   enzyme: glutaryl-CoA dehydrogenase (ETF) (EC 1.3.8.6) [Homo sapiens GCDH; Mus musculus Gcdh]; no enzyme assigned; methylcrotonoyl-CoA carboxylase (EC 6.4.1.4) [Homo sapiens MCCC1, MCCC2; Mus musculus Mccc1, Mccc2; Arabidopsis thaliana MCCA, MCCB]; glutaconyl-CoA decarboxylase (EC 7.2.4.5)
   note: following after R10074 (ec 1.3.8.6)   requires Na+ and acts as a sodium pump (ec 7.2.4.5); natural substrates
   ids: KEGG R03028; MetaCyc GLUTACONYL-COA-DECARBOXYLASE-RXN; SABIO-RK 2878; BRENDA BR50094
44. butyryl-CoA + acetate = acetyl-CoA + butanoate
   enzyme: propionate CoA-transferase (EC 2.8.3.1); 5-hydroxypentanoate CoA-transferase (EC 2.8.3.14); acetate CoA-transferase (EC 2.8.3.8) [Escherichia coli K-12 atoA, atoD, ydiF]; butyrate-acetoacetate CoA-transferase (EC 2.8.3.9)
   note: natural substrates
   ids: KEGG R01179; MetaCyc R11-RXN; BRENDA BS358809
45. acetoacetyl-CoA + H2O = CoA + acetoacetate
   enzyme: acetyl-CoA hydrolase (EC 3.1.2.1) [Homo sapiens ACOT12, ACOT8, ACAA2; Mus musculus Acot12, Acot8, Acaa2; Saccharomyces cerevisiae S288C ACH1, EAT1]; acetoacetyl-CoA hydrolase (EC 3.1.2.11) [Homo sapiens ACOT8; Mus musculus Acot8]; ADP-dependent short-chain-acyl-CoA hydrolase (EC 3.1.2.18); 2-aminobenzoylacetyl-CoA thioesterase (EC 3.1.2.32)
   note: catalysed by two enzymes (see R01978+R01360); natural substrates
   ids: KEGG R01358; MetaCyc ACETOACETYL-COA-HYDROLASE-RXN; BRENDA BR10671
46. acetoacetyl-CoA + NADPH + H+ = (3R)-3-hydroxybutyryl-CoA + NADP+
   enzyme: 3-oxoacyl-[acyl-carrier-protein] reductase (EC 1.1.1.100) [Homo sapiens CBR4, FASN; Mus musculus Cbr4, Fasn; Saccharomyces cerevisiae S288C OAR1, FAS2; Escherichia coli K-12 fabG; Arabidopsis thaliana At1g24360; Bacillus subtilis subsp. subtilis str. 168 fabG]; 3-hydroxybutyryl-CoA dehydrogenase (EC 1.1.1.157) [Bacillus subtilis subsp. subtilis str. 168 mmgB]; acetoacetyl-CoA reductase (EC 1.1.1.36)
   note: natural substrates
   ids: KEGG R01977,R05576; MetaCyc RXN-5901; SABIO-RK 5178; BRENDA BS188074,BS383049
47. acetate + acetoacetyl-CoA = acetyl-CoA + acetoacetate
   enzyme: propionate CoA-transferase (EC 2.8.3.1); succinyl-CoA:acetate CoA-transferase (EC 2.8.3.18); acetate CoA-transferase (EC 2.8.3.8) [Escherichia coli K-12 atoA, atoD, ydiF]; butyrate-acetoacetate CoA-transferase (EC 2.8.3.9)
   note: natural substrates
   ids: KEGG R01359; MetaCyc ACETOACETYL-COA-TRANSFER-RXN; SABIO-RK 1563; BRENDA BS358821
48. 4-aminobutanoate + 2-oxoglutarate = succinate semialdehyde + L-glutamate
   enzyme: acetylornithine transaminase (EC 2.6.1.11) [Saccharomyces cerevisiae S288C ARG8; Escherichia coli K-12 argD; Arabidopsis thaliana WIN1; Bacillus subtilis subsp. subtilis str. 168 argD]; beta-alanine—2-oxoglutarate transaminase (EC 2.6.1.120); 4-aminobutyrate-2-oxoglutarate transaminase (EC 2.6.1.19) [Homo sapiens ABAT; Mus musculus Abat; Saccharomyces cerevisiae S288C UGA1; Escherichia coli K-12 gabT, puuE; Bacillus subtilis subsp. subtilis str. 168 gabT]; alanine transaminase (EC 2.6.1.2) [Homo sapiens GPT, GPT2; Mus musculus Gpt, Gpt2; Saccharomyces cerevisiae S288C ALT1; Escherichia coli K-12 alaA, alaC; Arabidopsis thaliana ALAAT1, ALAAT2, GGAT1, GGAT2]; (S)-3-amino-2-methylpropionate transaminase (EC 2.6.1.22) [Homo sapiens ABAT; Mus musculus Abat; Bacillus subtilis subsp. subtilis str. 168 gabT]; diamine transaminase (EC 2.6.1.29) [Escherichia coli K-12 patA]; 5-aminovalerate transaminase (EC 2.6.1.48) [Escherichia coli K-12 gabT]
   note: natural substrates
   ids: KEGG R01648; MetaCyc GABATRANSAM-RXN; SABIO-RK 1785; BRENDA BR47437
49. Poly-beta-hydroxybutyrate + H2O <=> Poly[(R)-3-hydroxybutanoate]x + (R)-3-((R)-3-Hydroxybutanoyloxy)butanoate
   enzyme: poly(3-hydroxybutyrate) depolymerase (EC 3.1.1.75)
   note: natural substrates
   ids: KEGG R05118
50. succinyl-CoA + acetoacetate = succinate + acetoacetyl-CoA
   enzyme: succinyl-CoA:acetate CoA-transferase (EC 2.8.3.18); 3-oxoacid CoA-transferase (EC 2.8.3.5) [Homo sapiens OXCT1, OXCT2; Mus musculus Oxct2a, Oxct2b, Oxct1; Bacillus subtilis subsp. subtilis str. 168 scoA, scoB]
   note: natural substrates
   ids: KEGG R00410; MetaCyc RXNI-2; SABIO-RK 867; BRENDA BS360598
51. (S)-3-Hydroxy-3-methylglutaryl-CoA = acetyl-CoA + acetoacetate
   enzyme: hydroxymethylglutaryl-CoA lyase (EC 4.1.3.4) [Homo sapiens HMGCLL1, HMGCL; Mus musculus Hmgcll1, Hmgcl; Arabidopsis thaliana HMGCL; Bacillus subtilis subsp. subtilis str. 168 yngG]
   note: natural substrates
   ids: KEGG R01360; MetaCyc HYDROXYMETHYLGLUTARYL-COA-LYASE-RXN; SABIO-RK 1564; BRENDA BR395,BS416230
52. crotonyl-CoA + NADH = butyryl-CoA + NAD+
   enzyme: trans-2-enoyl-CoA reductase (NAD+) (EC 1.3.1.44); enoyl-[acyl-carrier-protein] reductase (NADH) (EC 1.3.1.9) [Saccharomyces cerevisiae S288C FAS1; Escherichia coli K-12 fabI; Arabidopsis thaliana MOD1; Bacillus subtilis subsp. subtilis str. 168 fabI]
   note: The enzyme from Euglena gracilis acts on crotonoyl-CoA and, more slowly, on trans-hex-2-enoyl-CoA and trans-oct-2-enoyl-CoA.; natural substrates
   ids: KEGG R01171; MetaCyc RXN-12558; SABIO-RK 1408; BRENDA BS258558
53. ATP + butanoate = ADP + butanoyl phosphate
   enzyme: acetate kinase (EC 2.7.2.1) [Escherichia coli K-12 ackA, eutP, eutQ; Bacillus subtilis subsp. subtilis str. 168 ackA]; branched-chain-fatty-acid kinase (EC 2.7.2.14); propionate kinase (EC 2.7.2.15) [Escherichia coli K-12 tdcD]; fatty acid kinase (EC 2.7.2.18); butyrate kinase (EC 2.7.2.7) [Bacillus subtilis subsp. subtilis str. 168 buk]
   note: natural substrates
   ids: KEGG R01688; MetaCyc BUTYRATE-KINASE-RXN; SABIO-RK 1808; BRENDA BR47829
54. acetoacetate = acetone + CO2
   enzyme: acetoacetate decarboxylase (EC 4.1.1.4); 2-oxopropyl-CoM reductase (carboxylating) (EC 1.8.1.5)
   note: natural substrates
   ids: KEGG R01366; MetaCyc ACETOACETATE-DECARBOXYLASE-RXN; SABIO-RK 1568; BRENDA BR299
55. ATP + acetoacetate + CoA = AMP + diphosphate + acetoacetyl-CoA
   enzyme: acetoacetate-CoA ligase (EC 6.2.1.16) [Homo sapiens AACS; Mus musculus Aacs]
   note: natural substrates
   ids: KEGG R01357; MetaCyc ACETOACETATE--COA-LIGASE-RXN; SABIO-RK 1561; BRENDA BR67
56. Acetoacetate <=> 3-Butynoate + H2O
   enzyme: acetylenecarboxylate hydratase (EC 4.2.1.27)
   note: natural substrates
   ids: KEGG R01367
57. L-glutamate = 4-aminobutanoate + CO2
   enzyme: glutamate decarboxylase (EC 4.1.1.15) [Homo sapiens GAD1, GAD2; Mus musculus Gad1, Gad2; Saccharomyces cerevisiae S288C GAD1; Escherichia coli K-12 gadA, gadB; Arabidopsis thaliana GAD1, GAD2, GAD3, GAD4, GAD5]; tyrosine decarboxylase (EC 4.1.1.25) [Arabidopsis thaliana TYRDC]; sulfinoalanine decarboxylase (EC 4.1.1.29) [Homo sapiens CSAD, GADL1; Mus musculus Csad, Gadl1]
   note: natural substrates
   ids: KEGG R00261; MetaCyc GLUTDECARBOX-RXN; SABIO-RK 766; BRENDA BR275
58. (R)-3-((R)-3-hydroxybutanoyloxy)butanoate + H2O = 2 (R)-3-hydroxybutanoate
   enzyme: hydroxybutyrate-dimer hydrolase (EC 3.1.1.22); poly(3-hydroxybutyrate) depolymerase (EC 3.1.1.75)
   note: natural substrates
   ids: KEGG R00048; MetaCyc HYDROXYBUTYRATE-DIMER-HYDROLASE-RXN; SABIO-RK 638; BRENDA BR10649
59. (R)-3-hydroxybutanoate + NAD+ = acetoacetate + NADH + H+
   enzyme: 3-hydroxybutyrate dehydrogenase (EC 1.1.1.30) [Homo sapiens BDH1, BDH2; Mus musculus Bdh1, Bdh2]
   note: natural substrates
   ids: KEGG R01361; MetaCyc 3-HYDROXYBUTYRATE-DEHYDROGENASE-RXN; SABIO-RK 1565; BRENDA BR29293
Gene names in square brackets are Swiss-Prot proteins with that EC number.

Pathway: Butanoate metabolism (KEGG pathway; reactions matched in BKMS-react)